A human signalling or metabolic network element (an asterisk marks a variant)

## Definition
EBNA3C -> SKP2 -> RB1 // E2F

## Steps
Step 1: EBNA3C (EBNA6) activates SKP2.
Step 2: SKP2 acts upstream of RB1.
Step 3: RB1 has lost its interaction with E2F (E2F1, E2F2, E2F3).

## Perturbants
* K19458 (EBNA3C)  EBNA6; EBV nuclear antigen 6

## Genes
* SKP2; S-phase kinase associated protein 2 (GeneID 6502)
* RB1; RB transcriptional corepressor 1 (GeneID 5925)
* E2F1; E2F transcription factor 1 (GeneID 1869)
* E2F2; E2F transcription factor 2 (GeneID 1870)
* E2F3; E2F transcription factor 3 (GeneID 1871)

The network described above: EBV EBNA3C to cell cycle G1/S
KEGG network element N00484, Homo sapiens
Type: Pathogen

## Network maps
* Epstein-Barr virus (EBV) (nt06165)

## Pathways
* Epstein-Barr virus infection (hsa05169)

## Diseases
* Burkitt lymphoma (H00008)
* Hodgkin lymphoma (H00007)
* Nasopharyngeal cancer (H00054)

## References
* Saha A and Robertson ES. Epstein-Barr virus-associated B-cell lymphomas: pathogenesis and clinical outcomes. Clin Cancer Res 17:3056-63 (2011) doi:10.1158/1078-0432.CCR-10-2578
* Kumar P et al. Deregulation of the cell cycle machinery by Epstein-Barr virus nuclear antigen 3C. Future Virol 4:79-91 (2009) doi:10.2217/17460794.4.1.79
